Canavanine
KEGG compound C00308
Also called: L-Canavanine; 2-Amino-4-(guanidinooxy)butyric acid

Properties:
- Formula: C5H12N4O3
- Exact mass: 176.0909
- Mol weight: 176.1738

Reactions:
- Canavanine <=> Vinylglycine + N-Hydroxyguanidine (R13112, EC 4.4.1.43)
- Canavanine + H2O <=> L-Homoserine + N-Hydroxyguanidine (R13115, EC 4.4.1.43)

Cross-references:
- CAS: 543-38-4
- PubChem: 3602
- ChEBI: 609827
- KNApSAcK: C00001347
- PDB-CCD: GGB[PDBj]
- NIKKAJI: J9.236C
